ZFP1 (Homo sapiens): relations recorded in Comparative Toxicogenomics Database
This database curates links between chemicals and genes. Its gene-to-gene pairs are inferred by rule, often only because both genes are linked to the same chemical, so the cited papers may not show a direct effect.

ZFP1 has its expression controlled by NOG [PMID 27188386].
ZFP1 has its state changed by AQP7 [PMID 11972053, 32406909]; AQP9 [PMID 11972053, 19341753, 32406909]; AS3MT [PMID 28537708, 32406909]; CTSL [PMID 23968587, 32406909]; GSTO1 [PMID 16930657, 32406909]; PNP [PMID 12928150, 19248796, 32406909]; SLCO1B1 [PMID 16479312, 32406909].
ZFP1 is affected by acrolein [PMID 32699268]; alpha-pinene [PMID 32699268]; arsenite(3-) [PMID 32406909]; copper(II) sulfate [PMID 19549813]; dicrotophos [PMID 28302478]; dorsomorphin [PMID 27188386]; doxorubicin [PMID 29803840]; formaldehyde [PMID 20655997]; methylmercury chloride [PMID 28001369]; ozone [PMID 32699268]; phenylmercury acetate [PMID 26272509, 27188386]; sunitinib [PMID 31533062]; urethane [PMID 28818685]; valproic acid [PMID 23179753, 25979313, 29154799]; volatile organic compound [PMID 32699268].
ZFP1 is in a complex with G3BP1.